A KEGG ortholog group

Reactions catalysed:
* 2 Reduced ferredoxin + 2 H+ <=> Hydrogen + 2 Oxidized ferredoxin (R00019)
* Coenzyme B + Coenzyme M + 2 Reduced ferredoxin + 2 H+ <=> Coenzyme M 7-mercaptoheptanoylthreonine-phosphate heterodisulfide + 2 Oxidized ferredoxin + 2 Hydrogen (R11943)

Pathways:
* Methane metabolism (map00680)
* Metabolic pathways (map01100)
* Microbial metabolism in diverse environments (map01120)
* Carbon metabolism (map01200)

Modules:
* Methanogenesis, methanol => methane (M00356)
* Methanogenesis, acetate => methane (M00357)
* Methanogenesis, methylamine/dimethylamine/trimethylamine => methane (M00563)
* Methanogenesis, CO2 => methane (M00567)

Functional classification:
* Enzymes > 1. Oxidoreductases > 1.8  Acting on a sulfur group of donors > 1.8.98  With other, known, physiological acceptors > 1.8.98.5  H2:CoB-CoM heterodisulfide,ferredoxin reductase

Name of this ortholog: F420-non-reducing hydrogenase small subunit
KEGG ortholog K14128
Symbol: mvhG, vhuG, vhcG
EC: 1.12.99.-, 1.8.98.5

Cross-references:
* COG: COG1941

References:
* Stojanowic A et al. Physiological role of the F420-non-reducing hydrogenase (Mvh) from Methanothermobacter marburgensis. Arch Microbiol 180:194-203 (2003) doi:10.1007/s00203-003-0577-9
